gastrin
KEGG ortholog K13768
Symbol: GAST

## Pathways
* Hormone signaling (map04081)
* Gastric acid secretion (map04971)

## Functional classification
* KEGG Orthology (KO) > Brite Hierarchies > Protein families: signaling and cellular processes > Cytokines and neuropeptides
* Cytokines and neuropeptides > Neuropeptides > GPCR binding

## Genes in model organisms
* Homo sapiens (human): GAST
* Mus musculus (house mouse): Gast
* Rattus norvegicus (rat): Gast

## References
* von Schrenck T et al. CCKB/gastrin receptors mediate changes in sodium and potassium absorption in the isolated perfused rat kidney. Kidney Int 58:995-1003 (2000) PMID:10972664
* Stepan V et al. Gastrin biosynthesis in canine G cells. Am J Physiol Gastrointest Liver Physiol 282:G766-75 (2002) PMID:11960773
